Organisms with evidence: Beauveria bassiana
Source: MetaCyc
The source copy stores no step order; order and directions below are inferred from shared metabolites.

Steps:
1. a 10-methyl-3-oxo-4,6,8-dodecatrienoyl-[acp] + ATP + L-tyrosine => predesmethylbassianin A + AMP + diphosphate + a soluble [acyl-carrier protein] + 2 H+ (EC 6.3.2.-)
   enzyme: desmethylbassianin synthetase [Beauveria bassiana], encoded by DmbS (E2GC99)
   follows step 4
2. 2 S-adenosyl-L-methionine + 5 malonyl-CoA + acetyl-CoA + a soluble [acyl-carrier protein] + 5 NADPH + 8 H+ => an 8,10-dimethyl-3-oxo-4,6,8-dodecatrienoyl-[acp] + 6 coenzyme A + 2 S-adenosyl-L-homocysteine + 5 CO2 + 4 H2O + 5 NADP+ (EC 2.3.1.-)
   enzyme: bassianin synthetase [Beauveria bassiana], encoded by TenS(ΔKR:dmbS-KR) (TenS(ΔKR:dmbS-KR)), DmbC (E2GC98)
   follows step 3
3. an 8,10-dimethyl-3-oxo-4,6,8-dodecatrienoyl-[acp] + ATP + L-tyrosine => prebassianin A + AMP + diphosphate + a soluble [acyl-carrier protein] + 2 H+ (EC 6.3.2.-)
   enzyme: bassianin synthetase [Beauveria bassiana], encoded by TenS(ΔKR:dmbS-KR) (TenS(ΔKR:dmbS-KR))
4. S-adenosyl-L-methionine + 5 malonyl-CoA + acetyl-CoA + 5 NADPH + 9 H+ + a soluble [acyl-carrier protein] => a 10-methyl-3-oxo-4,6,8-dodecatrienoyl-[acp] + 5 NADP+ + 6 coenzyme A + S-adenosyl-L-homocysteine + 5 CO2 + 4 H2O (EC 2.3.1.-)
   enzyme: desmethylbassionin synthetase [Beauveria bassiana], encoded by DmbC (E2GC98), DmbS (E2GC99)
   follows step 1
5. prebassianin A => bassianin
   no enzyme is linked to this step in the database
   follows step 3
6. predesmethylbassianin A => desmethylbassianin
   no enzyme is linked to this step in the database
   follows step 1

Genes (3): DmbS, TenS(ΔKR:dmbS-KR), DmbC

The pathway described above is: bassianin and desmethylbassianin biosynthesis

Identifier: PWY-7563
Pathway class: Polyketide Biosynthesis
Expected taxonomic range: Fungi
